Pathway figure: Vitamin D can affect insulin secretionInsulin is secreted by pancreatic Beta-cells
Paper: Beyond bones, vitamin D as a sunshine hormone in type 2 diabetes mellitus and its complications. XiangFen Chen, et al. iScience. 2026 Mar 20;29(3). PMC12997307, F3

Caption: Vitamin D can affect insulin secretionInsulin is secreted by pancreatic β-cells. Vitamin D affects insulin secretion through its regulatory effects on Ca2+. Under physiological circumstances, glucose enters pancreatic β-cells via GLUT2. Then, through the tricarboxylic acid (TCA) cycle and glycolytic pathway, the intracellular ATP level increases. This elevation in the ATP level activates L-type voltage-gated calcium channels, leading to a localized Ca2+ surge that triggers insulin secretion. Vitamin D also acts through other pathways: it promotes the synthesis of phospholipase C (PLC) and activates inositol trisphosphate (IP3), which in turn triggers the release of Ca2+ from the endoplasmic reticulum. Moreover, vitamin D can regulate the expression of calmodulin (CaM), a key protein that binds to Ca2+
